Hydrogen sulfide biosynthesis in Bacillus cereus (strain Q1)

Class: Sulfur metabolism

Sub-pathway: sulfite from sulfate
Member: Adenosine 5'-phosphosulfate reductase, gene cysH (BCQ_1494), UniProt B9IV11, EC 1.8.4.10
  [thioredoxin]-disulfide + sulfite + AMP + 2 H(+) = adenosine 5'-phosphosulfate + [thioredoxin]-dithiol [RHEA:21976]
  Cofactors: [4Fe-4S] cluster
  Location: Cytoplasm
  Evidence for the pathway: by sequence model
Step 1 of 3: Sulfate adenylyltransferase, gene sat (BCQ_1495), UniProt B9IV12, EC 2.7.7.4
  sulfate + ATP + H(+) = adenosine 5'-phosphosulfate + diphosphate [RHEA:18133]
  Evidence for the pathway: by sequence model
